Ortholog: homeobox protein HoxA/B7
KEGG ortholog K09307
Symbol: HOX_7

[Functional classification]
  KEGG Orthology (KO) > Brite Hierarchies > Protein families: genetic information processing > Transcription factors
  Transcription factors > Eukaryotic type > Helix-turn-helix > Homeo domain ANTP: HOXL

[Genes in model organisms]
  Homo sapiens (human): HOXA7, HOXB7
  Mus musculus (house mouse): Hoxa7, Hoxb7
  Drosophila melanogaster (fruit fly): Antp, abd-A, Ubx
  Caenorhabditis elegans (nematode): mab-5
  Rattus norvegicus (rat): Hoxb7, Hoxa7
  Danio rerio (zebrafish): hoxb7a

[References]
  La Celle PT and Polakowska RR. Human homeobox HOXA7 regulates keratinocyte transglutaminase type 1 and inhibits differentiation. J Biol Chem 276:32844-53 (2001) doi:10.1074/jbc.M104598200
  Simeone A et al. Two human homeobox genes, c1 and c8: structure analysis and expression in embryonic development. Proc Natl Acad Sci U S A 84:4914-8 (1987) PMID:2885844
